Curated chemical-gene interactions, Comparative Toxicogenomics Database
Organism: Rattus norvegicus

The compound results in decreased activity of protein:
- Crhr1 (PMID 12093084)

The compound results in increased expression of mRNA:
- Crhr1 (PMID 12093084)

Interactions in context:
- Pentobarbital inhibits the reaction [the compound results in decreased activity of CRHR1 protein] (PMID 12093084)
- Pentobarbital inhibits the reaction [the compound results in increased expression of CRHR1 mRNA] (PMID 12093084)

Compound: Corticotropin-Releasing Hormone (MeSH D003346)
